Glycan: (GlcN)2 (Kdo)3 (P)1
KEGG glycan G05997

Properties
- Mass: 1080.8
- Composition: (GlcN)2 (Kdo)3 (P)1

Cross-references
- CCSD
- GlyTouCan: G66795TC
- JCGGDB: JCGG-STR029509
